# Bphy_4252 - Burkholderia

Organism: Burkholderia
Source: RegPrecise 3
Regulator type: Transcription factor
Genomes: Burkholderia xenovorans LB400 (4 genes); Burkholderia phymatum STM815 (2 genes); Burkholderia sp. 383 (5 genes)
Most common sites: ATTTTGCATGCAAAAT, ATTTTGAATTCAAAAT, ATTTTGCATTCAAAAA, CTTTTGTATGCAAAAT, ATTTTGAATGCGAAAT, ATTTTGCATACAAAAG

Regulated gene orthologs, most conserved first:
- Bphy_4252 (Transcriptional regulator associated with tricarboxylic transport, GntR family): 3 of 3 genomes (Bxe_B3002, Bphy_4252, Bcep18194_B3021)
- sgaA (Serine--glyoxylate aminotransferase (EC 2.6.1.45)): 3 of 3 genomes (Bxe_B3001, Bphy_4253, Bcep18194_B3022)
- Bphy_4542 (Putative oxalate/formate antiporter, MFS superfamily): 1 of 3 genomes (Bxe_A4451)
- Bphy_4254 (Permeases of the major facilitator superfamily): 1 of 3 genomes (Bcep18194_B3023)
- bglu_2g14140 (2-keto-4-pentenoate hydratase (EC 4.2.1.-)/fumarylacetoacetate (FAA) hydrolase): 1 of 3 genomes (Bcep18194_B3024)
- dld2 (D-lactate dehydrogenase, alternative): 1 of 3 genomes (Bcep18194_B3025)

Biological process: Lactate utilization; Glycolate utilization
Regulator family: GntR/Others
